Curated chemical-gene interactions, Comparative Toxicogenomics Database
Organism: Macaca mulatta

Interactions in context:
- UGT2B9*2 protein results in increased glucuronidation of the compound (PMID 15130782)

Compound: 7-hydroxy-4-trifluoromethylcoumarin (MeSH C084236)
